Reaction: 1,2-di-(9Z,12Z,15Z-octadecatrienoyl)-3-beta-D-galactosyl-sn-glycerol = 1-18:2-2-18:3-monogalactosyldiacylglycerol
Not balanced or not checked.
Compounds:
- 1,2-di-(9Z,12Z,15Z-octadecatrienoyl)-3-beta-D-galactosyl-sn-glycerol (MNXM62080; slm:000500548), C45H74O10, charge 0, SMILES CC/C=C\C/C=C\C/C=C\CCCCCCCC(=O)OC[C@H](CO[C@@H]1O[C@H](CO)[C@H](O)[C@H](O)[C@H]1O)OC(=O)CCCCCCC/C=C\C/C=C\C/C=C\CC
- 1-18:2-2-18:3-monogalactosyldiacylglycerol (MNXM734134; metacycM:CPD-8166), C45H76O10, charge 0, SMILES CC/C=C\C/C=C\C/C=C/CCCCCCCC(=O)O[C@H](COC(=O)CCCCCCC/C=C\C/C=C\CCCCC)CO[C@@H]1O[C@H](CO)[C@H](O)[C@H](O)[C@H]1O

The same reaction in each source database:
- ModelSEED: 1-(9Z,12Z-octadecadienoyl)-2-(9Z,12Z,15Z-octadecatrienoyl)-3-O-beta-D-galactosyl-sn-glycerol = 2 H+ + 1,2-(9Z,12Z,15Z-octadecatrienoyl)-3-O-beta-D-galactosyl-sn-glycerol

Names: RXN-8368.c; RXN-8368.d
EC numbers: 1.14.99.-
Source identifiers: ModelSEED rxn24869, ModelSEED rxn24870
MetaNetX MNXR177205
